Propericiazine Drug Metabolism Pathway (SMP0145357, PW147025)

Organism: Homo sapiens
Category: Metabolite Pathway / Metabolic

Compounds and other labels in the diagram
Propericiazine